# Transient receptor (TC 1.A.4)
Organism: Homo sapiens
Source: UniProt family, family

Members (22):
MCOLN1, MCOLN2, MCOLN3, TRPA1, TRPC1, TRPC3, TRPC4, TRPC5, TRPC6, TRPC7, TRPM1, TRPM2, TRPM3, TRPM4, TRPM5, TRPM8, TRPV1, TRPV2, TRPV3, TRPV4, TRPV5, TRPV6